gamma-Amino-gamma-cyanobutanoate
KEGG compound C05715
Also called: 4-Amino-4-cyanobutanoic acid

## Properties
- Formula: C5H8N2O2
- Exact mass: 128.0586
- Mol weight: 128.13

## Reactions
- Succinate semialdehyde + Hydrogen cyanide + Ammonia <=> gamma-Amino-gamma-cyanobutanoate + H2O (R01650)
- gamma-Amino-gamma-cyanobutanoate + 2 H2O <=> Glutamate + Ammonia (R01887, EC 3.5.5.1)

## Pathways
- Cyanoamino acid metabolism (map00460)
- Metabolic pathways (map01100)

## Classification
- Lipids > FA  Fatty acyls > FA01 Fatty Acids and Conjugates > FA0110 Amino fatty acids
- Lipids > FA  Fatty acyls > FA01 Fatty Acids and Conjugates > FA0111 Cyano fatty acids

## Cross-references
- PubChem: 8022
- LIPIDMAPS: LMFA01100037
- NIKKAJI: J2.361.768D
